SLC18 family of vesicular amine transporters
Class: transporter

Members:
- Vesicular monoamine transporter 1: SLC18A1 (solute carrier family 18 member A1)
- Vesicular monoamine transporter 2: SLC18A2 (solute carrier family 18 member A2)
- Vesicular acetylcholine transporter: SLC18A3 (solute carrier family 18 member A3)
- Vesicular polyamine transporter: SLC18B1 (solute carrier family 18 member B1)